Pathway: L-arginine biosynthesis
Organism: Nitrosopumilus maritimus (strain SCM1)

Class: Amino-acid biosynthesis

Member: Putative [LysW]-L-2-aminoadipate/[LysW]-L-glutamate phosphate reductase, gene lysY (Nmar_1289), UniProt A9A1K6, EC 1.2.1.103, 1.2.1.106
  [amino-group carrier protein]-C-terminal-N-(1-carboxy-5-oxopentan-1-yl)-L-glutamine + phosphate + NADP(+) = [amino-group carrier protein]-C-terminal-N-(1-carboxy-5-phosphooxy-5-oxopentan-1-yl)-L-glutamine + NADPH + H(+) [RHEA:41948]
  [amino-group carrier protein]-C-terminal-gamma-(L-glutamyl-5-semialdehyde)-L-glutamate + phosphate + NADP(+) = [amino-group carrier protein]-C-terminal-gamma-(5-phospho-L-glutamyl)-L-glutamate + NADPH + H(+) [RHEA:52668]
  Location: Cytoplasm
  Function: Involved in both the arginine and lysine biosynthetic pathways.
  Evidence for the pathway: by sequence model
Member: Putative [LysW]-aminoadipate/[LysW]-glutamate kinase, gene lysZ (Nmar_1290), UniProt A9A1K7, EC 2.7.2.17, 2.7.2.19
  [amino-group carrier protein]-C-terminal-N-(1,4-dicarboxybutan-1-yl)-L-glutamine + ATP = [amino-group carrier protein]-C-terminal-N-(1-carboxy-5-phosphooxy-5-oxopentan-1-yl)-L-glutamine + ADP [RHEA:41944]
  [amino-group carrier protein]-C-terminal-gamma-(L-glutamyl)-L-glutamate + ATP = [amino-group carrier protein]-C-terminal-gamma-(5-phospho-L-glutamyl)-L-glutamate + ADP [RHEA:52632]
  Location: Cytoplasm
  Function: Involved in both the arginine and lysine biosynthetic pathways. Phosphorylates the LysW-bound precursors glutamate (for arginine biosynthesis), respectively alpha-aminoadipate (for lysine biosynthesis).
  Evidence for the pathway: by sequence model

Sub-pathway: L-arginine from L-ornithine and carbamoyl phosphate
Step 3 of 3: Argininosuccinate lyase, gene argH (Nmar_0263), UniProt A9A331, EC 4.3.2.1
  2-(N(omega)-L-arginino)succinate = fumarate + L-arginine [RHEA:24020]
  Location: Cytoplasm
  Evidence for the pathway: by sequence model
